NICN1: pathway-derived functional interactions
Reactome functional interaction network. Organism: Homo sapiens.

- NICN1 is functionally linked, without direction, to [same complex] LRRC49, TPGS1, TPGS2, TTLL1.